RPS6KA6
Organism: Homo sapiens

Complexes listed under this subunit:
1. RPS6KA6 x2 [PDB; PDB:6g77, PDB:6g76, PDB:6g78]